CMP-NeuNGc (cpd02319) in ModelSEED biochemistry

formula C20H29N4O17P, charge -2, mass 628.0; SMILES Nc1ccn([C@@H]2O[C@H](COP(=O)([O-])O[C@@]3(C(=O)[O-])C[C@H](O)[C@@H](NC(=O)CO)[C@H]([C@H](O)[C@H](O)CO)O3)[C@@H](O)[C@H]2O)c(=O)n1; InChIKey HOEWKBQADMRCLO-UIUGZIMDSA-L

Synonyms: CMP-N-glycoloyl-beta-neuraminate; CMP-N-glycoloyl-beta-neuraminate dianion; CMP-N-glycoloylneuraminate; CMP-N-glycolyl-beta-neuraminate; CMP-N-glycolylneuraminate

KEGG C03691; MetaCyc CPD-262; ChEBI 58376

Formed in:
- Glycoprotein <=> CMP-NeuNGc (rxn01433)
- CTP + NeuNGc => PPi + CMP-NeuNGc (rxn02943, EC 2.7.7.43)
- O2 + 2 H+ + CMP-N-acetylneuraminate + 2 Ferrocytochrome b5 <=> H2O + CMP-NeuNGc + 2 Ferricytochrome b5 (rxn05930, EC 1.14.18.2)
- O2 + H+ + CMP-N-acetylneuraminate + NADH-P-OR-NOP <=> H2O + CMP-NeuNGc + NAD-P-OR-NOP (rxn17082, EC 1.14.18.2)
- O2 + 2 H+ + CMP-N-acetylneuraminate + 2 FERROCYTOCHROME-B5 <=> H2O + CMP-NeuNGc + 2 FERRICYTOCHROME-B5 (rxn17117, EC 1.14.18.2)
- NADPH + O2 + H+ + CMP-N-acetylneuraminate => H2O + NADP + CMP-NeuNGc (rxn35619, EC 1.14.18.2)
- NADH + O2 + H+ + CMP-N-acetylneuraminate => H2O + NAD + CMP-NeuNGc (rxn35620, EC 1.14.18.2)
- O2 + 2 H+ + CMP-N-acetylneuraminate + 2 Fe(II)-[cytochrome b5] <=> H2O + CMP-NeuNGc + 2 Fe(III)-[cytochrome b5] (rxn49035)
Consumed in:
- CMP-NeuNGc <=> Glycolipid (rxn06639)